# Aripiprazole lauroxil (USAN)
KEGG drug D10364
Also called: Aristada (TN)

## Properties
Formula: C36H51Cl2N3O4
Exact mass: 659.3257
Mol weight: 660.71

## Efficacy
Antipsychotic, Dopamine receptor partial agonist, Serotonin receptor agonist/antagonist

## Diseases
Schizophrenia

## Targets
DRD2
DRD3
HTR1A
HTR2A

## Pathways of the targets
Neuroactive ligand-receptor interaction (hsa04080)
Serotonergic synapse (hsa04726)
Dopaminergic synapse (hsa04728)

## Metabolism
Enzyme: CYP3A4, CYP2D6

## Class
Neuropsychiatric agent
DG03200  Antipsychotic agent
DG03064  Atypical antipsychotic
Metabolizing enzyme substrate
DG01644  CYP2D6 substrate
DG01633  CYP3A/CYP3A4 substrate
DG02913  CYP3A4 substrate

## Classification
Anatomical Therapeutic Chemical (ATC) classification > N NERVOUS SYSTEM > N05 PSYCHOLEPTICS > N05A ANTIPSYCHOTICS > N05AX Other antipsychotics > N05AX12 Aripiprazole
USP drug classification > Antipsychotics > 2nd Generation/Atypical > Aripiprazole
Drug groups > Neuropsychiatric agent > DG03200  Antipsychotic agent > DG03064  Atypical antipsychotic > DG00906  Aripiprazole
Drug groups > Metabolizing enzyme substrate > DG01644  CYP2D6 substrate > DG00906  Aripiprazole
Drug groups > Metabolizing enzyme substrate > DG01633  CYP3A/CYP3A4 substrate > DG02913  CYP3A4 substrate > DG00906  Aripiprazole
Target-based classification of drugs > G Protein-coupled receptors > Rhodopsin family > Dopamine > DRD2
Target-based classification of drugs > G Protein-coupled receptors > Rhodopsin family > Dopamine > DRD3
Target-based classification of drugs > G Protein-coupled receptors > Rhodopsin family > Serotonin > HTR1A
Target-based classification of drugs > G Protein-coupled receptors > Rhodopsin family > Serotonin > HTR2A
New drug approvals in the USA [br08319.html] > New molecular entities and new therapeutic biological products
New drug approvals in the USA, Europe and Japan [br08328.html] > Approval dates by FDA, EMA and PMDA
Drug metabolizing enzymes and transporters [br08309.html] > Drug metabolizing enzymes
Pharmacogenomic biomarkers [br08341.html] > Polymorphisms and mutations affecting drug response
Prodrugs [br08324.html]

## Comment
Phenylpiperazine derivative
Active form of prodrug: Aripiprazole
Treatment of schizophrenia, bipolar disorder, and clinical depression
ATC code: N05AX12
Chemical structure group: DG00906
Product (DG00906): D01164<JP/US> D10364<US> D10516<JP/US>

## Cross-references
CAS: 1259305-29-7
PubChem: 172232457
ChEBI: 90930
